# Deldeprevir
KEGG drug group DG01816
Also called: Neceprevir

## Class
- Antiviral
- DG03198  Anti-HCV agent
- DG02001  HCV NS3/4A protease inhibitor

## Members
- D10393  Deldeprevir (USAN/INN)
- D10394  Deldeprevir sodium (USAN)
